# hsa-miR-3074-3p

Organism: Homo sapiens
Source: DIANA-TarBase

Experimentally supported targets (4):
- BTBD1 (BTB domain containing 1)
- CLCN3 (Cl-/H+ antiporter 3)
- HSP90B1 (heat shock protein 90 beta family member 1)
- SMIM13 (small integral membrane protein 13)
